6-(alpha-D-Glucosaminyl)-1-phosphatidyl-1D-myo-inositol
KEGG compound C04248
Also called: D-Glucosaminylphosphatidylinositol

## Properties
  Formula: C17H28NO17PR2

## Reactions
  N-Acetyl-D-glucosaminylphosphatidylinositol + H2O <=> 6-(alpha-D-Glucosaminyl)-1-phosphatidyl-1D-myo-inositol + Acetate (R03482, EC 3.5.1.89)
  6-(alpha-D-Glucosaminyl)-1-phosphatidyl-1D-myo-inositol + H2O <=> 6-(alpha-D-Glucosaminyl)-1D-myo-inositol + Phosphatidate (R07398, EC 3.1.4.50)
  6-(alpha-D-Glucosaminyl)-1-phosphatidyl-1D-myo-inositol <=> 6-(alpha-D-Glucosaminyl)-1D-myo-inositol 1,2-cyclic phosphate + 1,2-Diacyl-sn-glycerol (R07635, EC 4.6.1.14)

## Pathways
  Glycosylphosphatidylinositol (GPI)-anchor biosynthesis (map00563)
  Metabolic pathways (map01100)

## Classification
  Lipids > GP  Glycerophospholipids > GP15 Glycerophosphoinositolglycans > GP1501 Diacylglycerophosphoinositolglycans

## Comment
  Generic compound in reaction hierarchy
  Same as: G00144

## Cross-references
  PubChem: 6913
  ChEBI: 17049
